MNXR151790: sulfite:ferricytochrome-c oxidoreductase

Reaction: 2 H(+) (MNXM1) + sulfate (MNXM58) + 2 Ferrocytochrome c (MNXM731957) = sulfite (MNXM726339) + 2 Ferricytochrome c (MNXM731952) + H2O (WATER)
Mass and charge balanced.
Compounds:
- H(+) (MNXM1; mnx:PROTON), H, charge 1, SMILES [H+]
- sulfate (MNXM58; chebi:16189), O4S, charge -2, SMILES O=S(=O)([O-])[O-]
- Ferrocytochrome c (MNXM731957; keggC:C00126), C42H44FeN8O8S2*4, charge 0, SMILES [*]NC(=O)[C@H](CSC(C)C1=C(C)/C2=C/C3=C(C(C)SC[C@H](NC([*])=O)C(=O)N[*])C(C)=C4/C=C5\N=C(/C=C6C(/CCC(=O)O)=C(C)/C(=C/C1=N2)N/6[Fe]N43)C(CCC(=O)O)=C5C)NC([*])=O
- sulfite (MNXM726339; chebi:17359), O3S, charge -2, SMILES O=S([O-])[O-]
- Ferricytochrome c (MNXM731952; keggC:C00125), C42H44FeN8O8S2*4, charge 1, SMILES [*]NC(=O)[C@H](CSC(C)C1=C(C)/C2=C/C3=C(C(C)SC[C@H](NC([*])=O)C(=O)N[*])C(C)=C4/C=C5\N=C(/C=C6C(/CCC(=O)O)=C(C)/C(=C/C1=N2)N/6[Fe+]N43)C(CCC(=O)O)=C5C)NC([*])=O
- H2O (WATER; mnx:WATER), H2O, charge 0, SMILES [H]O[H]
EC numbers: 1.8.2.1 (sulfite dehydrogenase (cytochrome))

The same reaction in each source database:
- KEGG R00528 (sulfite:ferricytochrome-c oxidoreductase): Sulfite + H2O + 2 Ferricytochrome c <=> Sulfate + 2 Ferrocytochrome c + 2 H+
